Citrate (pro-3S)-lyase (acetyl form) (cpd12520) in ModelSEED biochemistry

formula C2H3ORS, charge 0, mass 76.0; SMILES *SC(C)=O

Synonyms: [Citrate (pro-3S)-lyase](acetyl form)

KEGG C04334

Formed in:
- ATP + Acetate + Citrate (pro-3S)-lyase (thiol form) <=> PPi + AMP + Citrate (pro-3S)-lyase (acetyl form) (rxn06694, EC 6.2.1.22)
Consumed in:
- H2O + Citrate (pro-3S)-lyase (acetyl form) <=> Acetate + H+ + Citrate (pro-3S)-lyase (thiol form) (rxn06695, EC 3.1.2.16)